Diversity of Clinically Relevant Outcomes Resulting from Hypofractionated Radiation in Human Glioma Stem Cells Mirrors Distinct Patterns of Transcriptomic Changes
PMC7139840
